sgk1 (ZFIN:ZDB-GENE-030131-2860)
Organism: Danio rerio
Type: Gene Ontology causal activity model

Annotated activities:
- sgk1 acts causally upstream of or within inflammatory response [mutant phenotype: PMID 24431232]